MNXR164442: germacrene A hydroxylase

Reaction: (+)-(R)-germacrene A + 3 a reduced flavin + 3 O2 = germacra-1(10),4,11(13)-trien-12-oate + 3 an oxidized flavin + 4 H2O
Not balanced or not checked.
Compounds:
- (+)-(R)-germacrene A (MNXM1363795; chebi:41595), C15H24, charge 0, SMILES C=C(C)[C@H]1C/C=C(\C)CC/C=C(\C)CC1
- a reduced flavin (MNXM728238; chebi:62787), C12H11N4O2*, charge 0, SMILES [*]N1C2=CC(C)=C(C)C=C2NC2=C1NC(=O)NC2=O
- O2 (MNXM735438; chebi:15379), O2, charge 0, SMILES O=O
- germacra-1(10),4,11(13)-trien-12-oate (MNXM1830; chebi:61301), C15H21O2, charge -1, SMILES C=C(C(=O)[O-])[C@H]1C/C=C(\C)CC/C=C(\C)CC1
- an oxidized flavin (MNXM729100; chebi:60531), C12H8N4O2*, charge -1, SMILES [*]N1C2=CC(C)=C(C)C=C2N=C2C(=O)[N-]C(=O)N=C21
- H2O (WATER; mnx:WATER), H2O, charge 0, SMILES [H]O[H]
EC numbers: 1.14.14.95 (germacrene A hydroxylase)

The same reaction in each source database:
- MetaCyc RXN-19749: (+)-germacrene A + 3 dioxygen + 3 a reduced [NADPH-hemoprotein reductase] => germacra-1(10),4,11(13)-trien-12-oate + 4 H2O + 3 an oxidized [NADPH-hemoprotein reductase] + H+
